Pathway figure: Colorectal Cancer Diagnosis: The Obstacles We Face in Determining a Non-Invasive Test and Current Advances in Biomarker Detection
Paper: Colorectal Cancer Diagnosis: The Obstacles We Face in Determining a Non-Invasive Test and Current Advances in Biomarker Detection. Faddy Kamel, et al. Cancers (Basel). 2022 Apr;14(8):1889. PMC9029324, F2
Text mining of the figure suggests these Homo sapiens genes: CER1, SOST, BAMBI, RYK, INVS, APC, RHOD, ROCK2, LEP, SMAD4, SMAD3, NLK

Caption: Wnt signaling pathway. Three pathways are shown—canonical, planar cell polarity (PCP), and Wnt/Ca2+. Molecules, pathways, and interactions implicated in CRC are highlighted. Reproduced from [] with permission.
